Auranofin
organism not stated, Comparative Toxicogenomics Database, MeSH D001310

Auranofin results in decreased activity of protein:
- PRDX3 (PMID 21355852)

Interactions in context:
- Auranofin inhibits the reaction [TXNRD1 protein results in increased reduction of Dithionitrobenzoic Acid] (PMID 20457604)
